Organism: Bos taurus
Type: enzyme
EC: 1.1.1.21, 1.1.1.300, 1.1.1.372, 1.1.1.54
General function: Involved in 20-alpha-hydroxysteroid dehydrogenase activity
Specific function: Catalyzes the NADPH-dependent reduction of a wide variety of carbonyl-containing compounds to their corresponding alcohols with a broad range of catalytic efficiencies.

## Pathways
Fructose and Mannose Degradation (SMP0087197); Galactose Metabolism (SMP0087225); Glycerolipid Metabolism (SMP0087230); Pterine Biosynthesis (SMP0087250); Pyruvate Metabolism (SMP0087231)

## Associated metabolites
NADP; 17-Hydroxyprogesterone; NAD; 17-alpha,20-alpha-Dihydroxypregn-4-en-3-one

Protein: Aldose reductase (gene AKR1B1, UniProt P16116, BMDBP00798)